Enzyme: stromelysin 1
EC 3.4.24.17
Class: Hydrolases > Acting on peptide bonds (peptidases) > Metalloendopeptidases
Also called: matrix metalloproteinase 3; proteoglycanase; collagenase activating protein; procollagenase activator; transin; MMP-3; neutral proteoglycanase; stromelysin; collagen-activating protein

Reaction:
- Preferential cleavage where P1', P2' and P3' are hydrophobic residues

Comment:
- An extracellular endopeptidase of vertebrate tissues homologous with interstitial collagenase. Digests proteoglycan, fibronectin, collagen types III, IV, V, IX, and activates procollagenase. In peptidase family M10 (interstitial collagenase family)

Orthologs:
- matrix metalloproteinase-3 (stromelysin 1, progelatinase) (MMP3, K01394): human MMP3

History:
- EC 3.4.24.17 created 1990

References:
- Chin JR et al. Stromelysin, a connective tissue-degrading metalloendopeptidase secreted by stimulated rabbit synovial fibroblasts in parallel with collagenase. Biosynthesis, isolation, characterization, and substrates. J Biol Chem 260:12367-76 (1985) PMID:2995374
- Okada Y et al. A metalloproteinase from human rheumatoid synovial fibroblasts that digests connective tissue matrix components. Purification and characterization. J Biol Chem 261:14245-55 (1986) PMID:3095317
- Docherty AJ and Murphy G. The tissue metalloproteinase family and the inhibitor TIMP: a study using cDNAs and recombinant proteins. Ann Rheum Dis 49:469-79 (1990) PMID:2197998
- Emonard H and Grimaud JA. Matrix metalloproteinases. A review. Cell Mol Biol 36:131-53 (1990) PMID:2165861
